Caption: Network diagraph of the remarkably perturbed metabolic pathways in the process of IVDD and BSHXF intervention
Paper: Network Pharmacology with Metabolomics Study to Reveal the Mechanisms of Bushen Huoxue Formula in Intervertebral Disc Degeneration Treatment. Ji Guo, et al. Drug Des Devel Ther. 2024;18(NA). PMC10894601, F11
Pathway figure: Network Pharmacology with Metabolomics Study to Reveal the Mechanisms of Bushen Huoxue Formula in Intervertebral Disc Degeneration Treatment
